Organism: Mus musculus

Ligands in cell-cell communication lists:
1. Sema5a (Semaphorin-5A): listed by Baccin 2020; membrane ligand; curators' verdict: correct; PMID 15218527

Receptor: Met+Plxnb3